MNXR129437: reaction in the MetaNetX namespace

Reaction: 2 Peptide = Immunoglobulin G2 + H2O
Not balanced or not checked.
Compounds:
- Peptide (MNXM1104003; sabiorkM:2562), C4H6N2O3*2, charge 0, SMILES [*]C(N)C(=O)NC([*])C(=O)O
- Immunoglobulin G2 (MNXM167985; sabiorkM:24978)
- H2O (WATER; mnx:WATER), H2O, charge 0, SMILES [H]O[H]

The same reaction in each source database:
- SABIO-RK 10096: H2O + Immunoglobulin G2 = 2 Peptide
